# UDP-3-O-acylglucosamine N-acyltransferase (gene LPXD, UniProt Q8VQ23, HMDBP13817)

Organism: Bartonella henselae str. Houston-1
EC: 2.3.1.191
Specific function: Catalyzes the N-acylation of UDP-3-O-acylglucosamine using 3-hydroxyacyl-ACP as the acyl donor. Is involved in the biosynthesis of lipid A, a phosphorylated glycolipid that anchors the lipopolysaccharide to the outer membrane of the cell.
Domains: Hexapep; (PF00132), LpxD (PF04613)

## Pathways
Lipopolysaccharide biosynthesis (map00540); LPS lipid A biosynthesis

## Associated metabolites
Lipopolysaccharide

## Gene Ontology
Biological process: lipid A biosynthetic process
Molecular function: N-acyltransferase activity

## References
PMID 15210978